Candidate Homo sapiens genes, from OCR of the figure and alias matching: CD8A, IFNB1, CD4, CD8B, CDKN2A, TP53

Caption: Proposed model for the mechanisms culminating in cell death and immune activation upon p19Arf and interferon-β gene transfer. Initially, on remediation of p19Arf by the AdRGD-PGp19Arf adenoviral vector, p53 becomes free-form MDM2 and activates its pro-apoptotic pathway, evidenced by upregulation of its target genes, caspase-3 activity and Bax protein levels. Just as Arf is not strong enough to cause massive cell death on its own, IFNβ by itself mainly inhibits proliferation and potentiates an antiviral and immunostimulatory response, facilitated by the presence of adenovirus components. Combined activation of these pathways provides a stimulus strong enough for the efficient killing of melanoma cells. This process of cell death displays features of necroptosis, suggested by RIP3 expression, upregulation of the TNF receptor, absence of caspase-3 activity and most importantly, immunogenic cell death markers (ATP, calreticulin, HMGB1), along with IFNβ, to promote an antitumor immune response mediated by NK cells, CD4+ and CD8+ T lymphocytes
Paper: Harnessing combined p19Arf and interferon-beta gene transfer as an inducer of immunogenic cell death and mediator of cancer immunotherapy. Aline Hunger, et al. Cell Death Dis. 2017 May;8(5):e2784. PMC5520721, F1
Pathway figure: Proposed model for the mechanisms culminating in cell death and immune activation upon p19Arf and interferonB gene transfer
